Phosphoglycerate mutase 1 (gene PGAM1, UniProt P18669, HMDBP00269, locus 10q25.3); also called BPG-dependent PGAM 1, PGAM-B, Phosphoglycerate mutase isozyme B

Organism: Homo sapiens
Type: enzyme
EC: 5.4.2.11, 5.4.2.4
General function: Involved in catalytic activity
Specific function: Interconversion of 3- and 2-phosphoglycerate with 2,3-bisphosphoglycerate as the primer of the reaction. Can also catalyze the reaction of EC 5.4.2.4 (synthase) and EC 3.1.3.13 (phosphatase), but with a reduced activity.
Domains: PGAM (PF00300)

Reactions
2-Phospho-D-glyceric acid = 3-Phosphoglyceric acid (experimental data; R01518)
Glyceric acid 1,3-biphosphate = 2,3-Diphosphoglyceric acid (experimental data)

Pathways
Fanconi-bickel syndrome (SMP00572); Fructose-1,6-diphosphatase deficiency (SMP00562); Glycine, serine and threonine metabolism (map00260); Glycogen Storage Disease Type 1A (GSD1A) or Von Gierke Disease (SMP00374); Glycogenosis, Type IA. Von gierke disease (SMP00581); Glycogenosis, Type IB (SMP00573); Glycogenosis, Type IC (SMP00574); Glycogenosis, Type VII. Tarui disease (SMP00531); Glycolysis / Gluconeogenesis (map00010); Glycolysis / Gluconeogenesis (map00010); Glycolysis / Gluconeogenesis (map00010); Phosphoenolpyruvate carboxykinase deficiency 1 (PEPCK1) (SMP00560); Triosephosphate isomerase (SMP00563)

Associated metabolites
2,3-Diphosphoglyceric acid; 3-Phosphoglyceric acid; 2-Phospho-D-glyceric acid; 2-Phosphoglyceric acid; Glyceric acid 1,3-biphosphate; Water; Phosphate

Gene Ontology
Biological process: glycolysis; small molecule metabolic process; regulation of glycolysis; regulation of pentose-phosphate shunt; respiratory burst; gluconeogenesis
Cellular component: cytosol
Function: catalytic activity; intramolecular transferase activity, phosphotransferases; intramolecular transferase activity; isomerase activity
Molecular function: bisphosphoglycerate 2-phosphatase activity; bisphosphoglycerate mutase activity; phosphoglycerate mutase activity
Process: metabolic process; small molecule metabolic process; alcohol metabolic process; monosaccharide metabolic process; hexose metabolic process; glucose metabolic process; glucose catabolic process; glycolysis

References
PMID 15489334, PMID 15592455, PMID 18669648, PMID 19690332, PMID 19413330, PMID 18083107, PMID 19534553, PMID 2846553, PMID 2846554, PMID 9150946, PMID 15883004